Enzyme: Gsk3b
Species: Mus musculus
Database: iPTMnet
Note: the organism is that of the substrates

Substrates (phosphorylation sites) (5):
- Cebpb (CCAAT/enhancer binding protein beta): T188 (SIGNOR); PMID 22355693
- Il1rl1 (interleukin 1 receptor-like 1): S442 (RLIMS-P); PMID 22660580
- Mcl1 (myeloid cell leukemia sequence 1): S140 (SIGNOR); PMID 16543145
- Ppara (peroxisome proliferator activated receptor alpha): S73 (RLIMS-P); PMID 27738106
- Psen1 (presenilin 1): S353 (RLIMS-P); S357 (RLIMS-P); PMID 17360711
